Organism: Haemophilus influenzae (strain 86-028NP)

Sub-pathway: dimethylallyl diphosphate from (2E)-4-hydroxy-3-methylbutenyl diphosphate
Step 1 of 1: 4-hydroxy-3-methylbut-2-enyl diphosphate reductase, gene ispH (NTHI1182), UniProt Q4QLQ5, EC 1.17.7.4
  isopentenyl diphosphate + 2 oxidized [2Fe-2S]-[ferredoxin] + H2O = (2E)-4-hydroxy-3-methylbut-2-enyl diphosphate + 2 reduced [2Fe-2S]-[ferredoxin] + 2 H(+) [RHEA:24488]
  dimethylallyl diphosphate + 2 oxidized [2Fe-2S]-[ferredoxin] + H2O = (2E)-4-hydroxy-3-methylbut-2-enyl diphosphate + 2 reduced [2Fe-2S]-[ferredoxin] + 2 H(+) [RHEA:24825]
  Cofactors: [4Fe-4S] cluster
  Evidence for the pathway: by sequence model

Pathway: dimethylallyl diphosphate biosynthesis (isoprenoid biosynthesis) in Haemophilus influenzae (strain 86-028NP).
